zaleplon
Rattus norvegicus, Comparative Toxicogenomics Database, MeSH C085665

Zaleplon deficiency results in decreased expression of mRNA:
- Gabra1, Gabrb2, Gabrg2 (PMID 11804615)

Zaleplon deficiency results in increased expression of mRNA:
- Gabra4, Gabrb1 (PMID 11804615)
